# IRAK3 (interleukin 1 receptor associated kinase 3)

Organism: Homo sapiens
Source: CollecTRI2
Regulator class: candidate transcription cofactor
Content: signed links from curated resources and from text mining of abstracts (ExTRI2); counts in brackets are statements of an increase or a decrease

Activated targets (6):
- CASP8 (caspase 8): ExTRI2; PMID 30372424
- IGKV1-27 (immunoglobulin kappa variable 1-27): ExTRI2; PMID 23376919
- INPP5D (inositol polyphosphate-5-phosphatase D): ExTRI2; PMID 23376919
- KIF2A (kinesin family member 2A): ExTRI2; PMID 35164763
- NFKBIA (NFKB inhibitor alpha): ExTRI2; PMID 23376919
- SOCS1 (suppressor of cytokine signaling 1): ExTRI2; PMID 23376919

Repressed targets (22):
- IL23A (interleukin 23 subunit alpha): ExTRI2; PMID 35198762
- IL6 (interleukin 6): ExTRI2 (0 up, 2 down); PMID 19809574, 33382782, 37029363, 35167625
- CXCL11 (C-X-C motif chemokine ligand 11): ExTRI2; PMID 37029363
- IFNB1 (interferon beta 1): ExTRI2; PMID 24074582
- CXCL10 (C-X-C motif chemokine ligand 10): ExTRI2 (0 up, 2 down); PMID 37029363
- CAST (calpastatin): ExTRI2; PMID 32533049
- TRAF6 (TNF receptor associated factor 6): ExTRI2; PMID 32533049
- GADD45B (growth arrest and DNA damage inducible beta): ExTRI2 (3 up, 1 down); PMID 31099182
- TLR2 (toll like receptor 2): ExTRI2 (0 up, 2 down); PMID 22154382, 19809574
- CCL2 (C-C motif chemokine ligand 2): ExTRI2; PMID 20412419
- CSF2 (colony stimulating factor 2): ExTRI2; PMID 19809574
- DEFB4B (defensin beta 4B): ExTRI2; PMID 22154382
- IFNL1 (interferon lambda 1): ExTRI2; PMID 24074582
- ACTA1 (actin alpha 1, skeletal muscle): ExTRI2 (2 up, 1 down); PMID 26542797
- MAPK8 (mitogen-activated protein kinase 8): ExTRI2; PMID 37029363
- TNF (tumor necrosis factor): ExTRI2 (0 up, 3 down); PMID 35167625, 15728517, 33382782, 25259522
- IFNA8 (interferon alpha 8): ExTRI2; PMID 20852130
- IL12B (interleukin 12B): ExTRI2 (0 up, 2 down); PMID 35580266
- CXCL8 (C-X-C motif chemokine ligand 8): ExTRI2 (2 up, 7 down); PMID 25840438, 20412419, 32311229, 37029363, 26309029, 25481771
- YBX1 (Y-box binding protein 1): ExTRI2 (0 up, 2 down); PMID 26542797
- IRAK1 (interleukin 1 receptor associated kinase 1): ExTRI2; PMID 15275867
- IRAK4 (interleukin 1 receptor associated kinase 4): ExTRI2; PMID 33238146

Targets with no sign in the literature, given a negative sign by the database's default rules (3):
- CD55 (CD55 molecule (Cromer blood group)): ExTRI2; PMID 34074052
- HIF1A (hypoxia inducible factor 1 subunit alpha): ExTRI2; PMID 28835201
- TLR4 (toll like receptor 4): ExTRI2; PMID 31664109
